Equation: [PrdC protein]-Se-L-selenocysteinyl-S-L-cysteine + 5-aminopentanoate = [PrdC protein]-L-selenocysteine/L-cysteine + D-proline
Left side:
- [PrdC protein]-Se-L-selenocysteinyl-S-L-cysteine: GENERIC:14983; reactive part Se-L-selenocysteine-S-L-cysteine residue (CHEBI:142235)
- 5-aminopentanoate [5-aminopentanoic acid zwitterion]: CHEBI:356010; formula C5H11NO2, charge 0; SMILES [NH3+]CCCCC(=O)[O-]
Right side:
- [PrdC protein]-L-selenocysteine/L-cysteine: GENERIC:14984; reactive part L-cysteine residue (CHEBI:29950); reactive part L-selenocysteine residue (CHEBI:30000)
- D-proline [D-proline zwitterion]: CHEBI:57726; formula C5H9NO2, charge 0; SMILES O=C([O-])[C@H]1CCC[NH2+]1
Reaction SMILES (left to right): *N[C@@H](CS[Se]C[C@H](N*)C(*)=O)C(*)=O.[NH3+]CCCCC(=O)[O-]>>*N[C@@H](CS)C(*)=O.*N[C@@H](C[SeH])C(*)=O.O=C([O-])[C@H]1CCC[NH2+]1
Status: approved, chemically balanced.

Enzymes curated in Swiss-Prot (2 proteins, 1 organisms):
- Acetoanaerobium sticklandii (strain ATCC 12662 / DSM 519 / JCM 1433 / CCUG 9281 / NCIMB 10654 / HF) (Clostridium sticklandii): prdA (Q9Z4P6; experimental; PMID:10085076); prdB (Q9Z4Q7; experimental; PMID:10085076)

Literature: PMID:13475375, PMID:11422384, PMID:5778643, PMID:10085076, PMID:20937090

Enzyme classification: EC 1.21.4.1, D-proline reductase
Gene Ontology function: GO:0050002 D-proline reductase activity
Cross-references: MetaCyc 1.21.4.1-RXN; KEGG R02825
Rhea entry RHEA:12737.
